Amino acid metabolism pathways in tea plants
Transcriptional regulation of amino acid metabolism in response to nitrogen deficiency and nitrogen forms in tea plant root (Camellia sinensis L.). Tianyuan Yang, et al. Sci Rep. 2020;10:6868. PMC7176667, F1

Schematic diagram of amino acid metabolism pathways in tea plants. P1&2, amino acids were derived from Glu pathway consisting of Glu, Gln, Arg, Pro and Thea. P3, amino acids were derived from Asp pathway consisting of Asp, Thr, Ile, Met, Lys, Asn. P4, amino acids were derived from pyruvate pathway consisting of Val and Leu. P5, amino acids were derived from aromatic amino acid pathway consisting of Trp, Phe and Tyr. P6, amino acids were derived from 3-phosphoglycerate pathway consisting of Cys, Ser and Gly. Glu, glutamate; Gln, glutamine; Arg, arginine; Pro, proline; Thea, theanine; Asp, aspartate; Thr, threonine; Lys, lysine; Ile, isoleucine; Aspn, asparagine; Val, Valine; Leu, Leucine; Trp, tryptophan; Phe, Phenylalanine; Tyr, Tyrosine; Cys, cysteine; Gly, Glycine; Ser, serine.
